Pathway: 5-phospho-alpha-D-ribose 1-diphosphate biosynthesis
Organism: Buchnera aphidicola subsp. Schizaphis graminum (strain Sg)

Class: Metabolic intermediate biosynthesis

Sub-pathway: 5-phospho-alpha-D-ribose 1-diphosphate from D-ribose 5-phosphate (route I)
Step 1 of 1: Ribose-phosphate pyrophosphokinase, gene prs (BUsg_163), UniProt Q8K9X2, EC 2.7.6.1
  D-ribose 5-phosphate + ATP = 5-phospho-alpha-D-ribose 1-diphosphate + AMP + H(+) [RHEA:15609]
  Cofactors: Mg(2+)
  Location: Cytoplasm
  Evidence for the pathway: by sequence model
